SynGO synapse annotation of Gabra2
GO-CAM causal activity model. Organism: Rattus norvegicus.
Rationale: Fig.4: "Localisation of the alpha2 subunit of the GABAA receptor in a synapse on an axon initial segment". Experimental description: "Thirteen adult male Wistar rats were anaesthetised with Pentobarbital ..."

Annotated activities:
1. activity of Gabra2 [PMID 21073549]
   occurs in: postsynaptic specialization membrane (part of GABA-ergic synapse (part of hippocampal formation)) [PMID 21073549]

Gene products: Gabra2